# C5x-C6a:N1x+*-*+O6a:C1z+O5x-C1z+O6a; N1x-N1a:C5x-*:C5x-C5a
KEGG reaction class RC03393 (atom-type changes at the reaction centre, the different atoms and the matched atoms)

Substrate-product pairs
5-Hydroxyisourate / 5-Hydroxy-2-oxo-4-ureido-2,5-dihydro-1H-imidazole-5-carboxylate

Reactions
5-Hydroxyisourate + H2O <=> 5-Hydroxy-2-oxo-4-ureido-2,5-dihydro-1H-imidazole-5-carboxylate (R06601)

Pathways
Purine metabolism (rn00230)
Metabolic pathways (rn01100)
Microbial metabolism in diverse environments (rn01120)

Orthologs
5-hydroxyisourate hydrolase [EC:3.5.2.17] (K07127)
5-hydroxyisourate hydrolase / 2-oxo-4-hydroxy-4-carboxy-5-ureidoimidazoline decarboxylase [EC:3.5.2.17 4.1.1.97] (K13484)
hydroxyisourate hydrolase [EC:3.5.2.17] (K19964)
